A KEGG ortholog group

[Functional classification]
- KEGG Orthology (KO) > Brite Hierarchies > Protein families: genetic information processing > Chromosome and associated proteins
- Chromosome and associated proteins > Prokaryotic type > Chromosome partitioning proteins > Other chromosome partitioning proteins

This ortholog is rod shape-determining protein MreD.
KEGG ortholog K03571
Symbol: mreD

[Genes in model organisms]
- Escherichia coli K-12 MG1655: mreD
- Bacillus subtilis subsp. subtilis 168: mreD
- Pseudomonas aeruginosa PAO1: mreD

[Cross-references]
- COG: COG2891
- TC: 9.B.157.1

[References]
- Vats P et al. Assembly of the MreB-associated cytoskeletal ring of Escherichia coli. Mol Microbiol 72:170-82 (2009) doi:10.1111/j.1365-2958.2009.06632.x
